# yybP-ykoY regulon

Organism: Desulfovibrio magneticus RS-1
Source: RegPrecise 3
Regulator type: RNA regulatory element
Size: 1 genes in 1 operons
Method: comparative genomics reconstruction; positions are relative to the first gene's start codon

Regulated operons:
Operon COG0530
  Element: GCCTTCCCAAAGGGG... at -164 (score 63.8)
  COG0530 (DMR_44260): Sodium/calcium exchanger family protein, COG0530

Regulator family: RF00080
Regulog: yybP-ykoY - Desulfovibrionales
